MNXR142881: N-acetyl-seryl-aspartate exchange

Reaction: N-acetyl-seryl-aspartate (MNXM725868) [side 1] = N-acetyl-seryl-aspartate (MNXM725868) [side 2]
Mass and charge balanced. Transport between compartments.
Compounds:
- N-acetyl-seryl-aspartate (MNXM725868; biggM:CE5868), C9H12N2O7, charge -2, SMILES CC([O-])=N[C@@H](CO)C(O)=N[C@H](CC(=O)[O-])C(=O)O

The same reaction in each source database:
- BiGG EX_CE5868_e (N-acetyl-seryl-aspartate exchange): N-acetyl-seryl-aspartate [model boundary] = N-acetyl-seryl-aspartate [extracellular]
